Reduced, feeding 1 leads to Increased, predation
Key event relationship 589, AOP-Wiki
Upstream event: Reduced, feeding 1
Downstream event: Increased, predation

Part of:
- Sodium channel inhibition leading to reduced survival (AOP 91)
- Ether-a-go-go (ERG) voltage-gated potassium channel inhibition leading to reduced survival (AOP 95)